Curated chemical-gene interactions, Comparative Toxicogenomics Database
Organism: Oryctolagus cuniculus

The compound results in increased activity of protein:
- SLC15A1 (PMID 18713951)

Compound: Quinapril (MeSH D000077583)
